Notch-induced autophagy and translational noise as destabilizers of cellular memory
Notch pathway: a bistable inducer of biological noise?. Filip Vujovic, et al. Cell Commun Signal. 2019;17:133. PMC6805690, F4

Notch-induced autophagy and translational noise as destabilizers of cellular memory. a The schematic diagram demonstrates molecular interactions that regulate transitioning between pro-anabolic and pro-catabolic states in a cell. b Subsequent to activation of Notch signalling, the PTENhigh and PTENlow temporal windows (corresponding to the Notchon state of Fig. c) accommodate pro-catabolic (high autophagy) and pro-anabolic (high protein synthesis) phases. c Notch signals facilitate G0/G1 transition by upregulating Myc and cyclin D1. On the other hand, Notch signals inhibit G1/S transition. In consequence, cycling cells dwell longer in noisy G1 characterized by amplified protein synthesis

Automatic matches of the figure's words to Homo sapiens gene names (unchecked): PTEN, MTOR, GSK3B, MYC, MCM6, MCM2
